Organism: Bordetella parapertussis (strain 12822 / ATCC BAA-587 / NCTC 13253)

Sub-pathway: L-ectoine from L-aspartate 4-semialdehyde
Step 1 of 3: Diaminobutyrate--2-oxoglutarate transaminase, gene ectB (BPP1889), UniProt Q7W979, EC 2.6.1.76
  L-2,4-diaminobutanoate + 2-oxoglutarate = L-aspartate 4-semialdehyde + L-glutamate [RHEA:11160]
  Cofactors: pyridoxal 5'-phosphate
  Function: Catalyzes reversively the conversion of L-aspartate beta-semialdehyde (ASA) to L-2,4-diaminobutyrate (DABA) by transamination with L-glutamate.
Step 2 of 3: L-2,4-diaminobutyric acid acetyltransferase, gene ectA (BPP1888), UniProt Q7W980, EC 2.3.1.178
  L-2,4-diaminobutanoate + acetyl-CoA = (2S)-4-acetamido-2-aminobutanoate + CoA + H(+) [RHEA:16901]
Step 3 of 3: L-ectoine synthase, gene ectC (BPP1890), UniProt Q7W978, EC 4.2.1.108
  (2S)-4-acetamido-2-aminobutanoate = L-ectoine + H2O [RHEA:17281]
  Function: Catalyzes the circularization of gamma-N-acetyl-alpha,gamma-diaminobutyric acid (ADABA) to ectoine (1,4,5,6-tetrahydro-2-methyl-4-pyrimidine carboxylic acid), which is an excellent osmoprotectant.
  Evidence for the pathway: by sequence model

Pathway: ectoine biosynthesis (amine and polyamine biosynthesis) in Bordetella parapertussis (strain 12822 / ATCC BAA-587 / NCTC 13253).
